Pathway figure: Epigenetic modification mechanisms in congenital scoliosis
Paper: Deciphering the etiology of congenital scoliosis: A genetic and epigenetic perspective. Rui Zhao, et al. World J Orthop. 2025 Jun 18;16(6). PMC12179907, F2
Automatic matches of the figure's words to Homo sapiens gene names (unchecked): IGHG1, TNS3, GSE1, KAT6B, IGHM, RNF213, IGHG3, TSC1, TSC2, COL1A1, ROBO2, SORCS2, COL5A1, GRID1, FGF23, RGS3, GSK3B, CTNNB1, APC, RUNX2, ROR2, RHEB, PTEN, SRC, RAC1, RHOA

Caption: Schematic representation of epigenetic modification mechanisms in congenital scoliosis. A: Mechanism of non-coding RNA-mediated vitamin A deficiency-induced congenital scoliosis through the regulation of genes such as Forkhead box subclass O protein 4 and collagen type I alpha 1 in a murine model. This process involves various non-coding RNAs, including long-chain non-coding RNA SULT1C2A, as well as microRNAs such as miR-466c-5p and miR-224-5p; B: Alterations in DNA methylation in patients with congenital scoliosis, specifically highlighting the distinctions between hypermethylated genes (e.g., immunoglobulin heavy constant chain gamma 1, tensin-3, and genetic suppressor element 1) and hypomethylated genes (e.g., SORCS2, ROBO2, and collagen type V alpha 1), which play integral roles in several signaling pathways, including the mitogen-activated protein kinases signaling pathway, calcium signaling pathway, and axonal guidance; C: The influence of histone modifications on chondrocyte proliferation, incorporating key regulatory factors such as lysine acetyltransferase 6B, enhancer of zeste homolog 2, and histone H3 at lysine 27, alongside the associated Wnt/β-catenin signaling pathway; D: A legend for figures A, B, and C, offering essential clarifications and contexts for the data presented. VAD-CS: Vitamin A deficiency-induced congenital scoliosis; lncRNA: Long noncoding RNA; Foxo4: Forkhead box subclass O protein 4; COL1A1: Collagen type I alpha 1; DMR: Differentially methylated region; CS: Congenital scoliosis; IGHG1: Immunoglobulin heavy constant chain gamma 1; TNS3: Tensin-3; GSE1: Genetic suppressor element 1; RNF213: Ring finger protein 213; IGHM: Immunoglobulin heavy constant mu; COL5A1: Collagen type V alpha 1; GRID1: Glutamate receptor delta 1; FGF23: Fibroblast growth factor 23; RGS3: Regulators of G-protein signaling 3; KAT6B: Lysine acetyltransferase 6B; EZH2: Enhancer of zeste homolog 2; H3K27me3: Histone H3 at lysine 27; LRP: Low-density lipoprotein-related protein; GSK-3β: Glycogen synthase kinase-3β; CKIα: Casein kinase I alpha; APC: Adenomatous polyposis coli; TCF: T cell factor; LEF: Lymphoid enhancer factor; MAPK: Mitogen-activated protein kinases; PI3K: Phosphatidylinositol 3-kinase; Akt: Protein kinase B; mTOR: Mammalian target of rapamycin; RUNX2: Runt-related transcription factor 2; PLC: Phospholipase C; PKC: Protein kinase C
